Diethylnitrosamine (part 4 of 7)
Mus musculus, Comparative Toxicogenomics Database, MeSH D004052

- [dicyclanil co-treated with Diethylnitrosamine] results in increased expression of GPX2 mRNA (PMID 19182440)
- Plant Extracts inhibits the reaction [[Diethylnitrosamine co-treated with dicyclanil] results in increased expression of GPX2 mRNA] (PMID 19182440)
- [Diethylnitrosamine co-treated with Phenobarbital] results in increased expression of GPX7 mRNA (PMID 24535843)
- [Diethylnitrosamine co-treated with Phenobarbital] results in increased expression of GRAMD1B mRNA (PMID 24535843)
- [3,4,5,3',4'-pentachlorobiphenyl co-treated with 2,4,5,2',4',5'-hexachlorobiphenyl co-treated with Diethylnitrosamine] results in increased expression of GRHPR protein (PMID 23457121)
- [Diethylnitrosamine co-treated with Phenobarbital] results in decreased expression of GRM8 mRNA (PMID 24535843)
- [Diethylnitrosamine co-treated with Dietary Fats] results in increased expression of GSK3B protein (PMID 30826251)
- [Piperonyl Butoxide co-treated with Diethylnitrosamine] affects the methylation of GSPT1 gene (PMID 23968726)
- [Diethylnitrosamine co-treated with kojic acid co-treated with Ascorbic Acid] results in increased expression of GSR mRNA (PMID 17917374)
- indoleacetic acid inhibits the reaction [Diethylnitrosamine results in decreased expression of GSR mRNA] (PMID 19107877)
- maculosin inhibits the reaction [Diethylnitrosamine results in decreased activity of GSR protein] (PMID 34726822)
- Quercetin inhibits the reaction [Diethylnitrosamine results in decreased activity of GSR protein] (PMID 34726822)
- [2,4,5,2',4',5'-hexachlorobiphenyl co-treated with Diethylnitrosamine] results in increased expression of GSTM1 protein (PMID 23457121)
- [dicyclanil co-treated with Diethylnitrosamine] results in increased expression of GSTM2 mRNA (PMID 19182440)
- [Diethylnitrosamine co-treated with Phenobarbital] results in increased expression of GSTM2 mRNA (PMID 24535843)
- MET protein inhibits the reaction [Diethylnitrosamine results in increased expression of GSTM2 mRNA] (PMID 17942915)
- Plant Extracts inhibits the reaction [[Diethylnitrosamine co-treated with dicyclanil] results in increased expression of GSTM2 mRNA] (PMID 19182440)
- [2,4,5,2',4',5'-hexachlorobiphenyl co-treated with Diethylnitrosamine] results in increased expression of GSTM3 mRNA (PMID 23457121)
- [Diethylnitrosamine co-treated with kojic acid] results in increased expression of GSTM3 mRNA (PMID 17917374)
- [Diethylnitrosamine co-treated with Phenobarbital] results in increased expression of GSTM3 mRNA (PMID 24535843)
- [Piperonyl Butoxide co-treated with Diethylnitrosamine] affects the methylation of GSTM4 gene (PMID 23968726)
- [Diethylnitrosamine co-treated with Phenobarbital] results in increased expression of GSTM6 mRNA (PMID 24535843)
- salvianolic acid B affects the reaction [SMAD3 protein modified form affects the reaction [Diethylnitrosamine results in increased expression of GSTP1 protein]] (PMID 33290806)
- SMAD3 protein modified form affects the reaction [Diethylnitrosamine results in increased expression of GSTP1 protein] (PMID 33290806)
- Vitamin D inhibits the reaction [Diethylnitrosamine results in increased expression of GSTP1 protein] (PMID 36442531)
- Diethylnitrosamine promotes the reaction [Carbon Tetrachloride results in increased expression of H19 mRNA] (PMID 23288052)
- MET protein inhibits the reaction [Diethylnitrosamine results in increased expression of H19 mRNA] (PMID 17942915)
- [Diethylnitrosamine co-treated with Phenobarbital] results in increased expression of H1F2 mRNA (PMID 24535843)
- MET protein inhibits the reaction [Diethylnitrosamine results in increased expression of H2-BL mRNA] (PMID 17942915)
- MET protein inhibits the reaction [Diethylnitrosamine results in decreased expression of H2-D1 mRNA] (PMID 17942915)
- [Piperonyl Butoxide co-treated with Diethylnitrosamine] affects the methylation of H2-M10.4 gene (PMID 23968726)
- [Diethylnitrosamine co-treated with Phenobarbital] results in decreased expression of HAL mRNA (PMID 24535843)
- Iron inhibits the reaction [Diethylnitrosamine results in decreased expression of HAMP mRNA] (PMID 19061943)
- [Diethylnitrosamine co-treated with Phenobarbital] results in decreased expression of HAMP2 mRNA (PMID 24535843)
- [Diethylnitrosamine co-treated with Phenobarbital] results in decreased expression of HAND2 mRNA (PMID 24535843)
- RB1 protein inhibits the reaction [Diethylnitrosamine results in increased expression of HAT1 mRNA] (PMID 17854601)
- MAPK14 protein inhibits the reaction [Diethylnitrosamine results in increased expression of HGF mRNA] (PMID 18691550)
- MET protein inhibits the reaction [Diethylnitrosamine results in increased expression of HIRA mRNA] (PMID 17942915)
- RB1 protein inhibits the reaction [Diethylnitrosamine results in increased expression of HMGA2 mRNA] (PMID 17854601)
- RB1 protein inhibits the reaction [Diethylnitrosamine results in increased expression of HMGB2 mRNA] (PMID 17854601)
- RB1 protein inhibits the reaction [Diethylnitrosamine results in increased expression of HMGB3 mRNA] (PMID 17854601)
- RB1 protein inhibits the reaction [Diethylnitrosamine results in increased expression of HMGN1 mRNA] (PMID 17854601)
- RB1 protein inhibits the reaction [Diethylnitrosamine results in increased expression of HMGN2 mRNA] (PMID 17854601)
- [dicyclanil co-treated with Diethylnitrosamine] results in increased expression of HMOX1 mRNA (PMID 19182440)
- MAPK14 protein promotes the reaction [Diethylnitrosamine results in increased expression of HMOX1 protein] (PMID 18691550)
- Plant Extracts inhibits the reaction [[Diethylnitrosamine co-treated with dicyclanil] results in increased expression of HMOX1 mRNA] (PMID 19182440)
- HNF4A gene mutant form results in increased susceptibility to Diethylnitrosamine (PMID 23315968)
- [HNF4A gene mutant form results in increased susceptibility to Diethylnitrosamine] which results in increased expression of MYC (PMID 23315968)
- MET protein inhibits the reaction [Diethylnitrosamine results in increased expression of HNRNPC mRNA] (PMID 17942915)
- RB1 protein inhibits the reaction [Diethylnitrosamine results in increased expression of HNRNPU mRNA] (PMID 17854601)
- [Piperonyl Butoxide co-treated with Diethylnitrosamine] affects the methylation of HPCAL4 gene (PMID 23968726)
- [Diethylnitrosamine co-treated with HRAS protein] results in increased activity of MDH1 protein (PMID 12499697)
- [Fenofibrate co-treated with Diethylnitrosamine] results in increased expression of HRAS mRNA (PMID 18978307)
- [Piperonyl Butoxide co-treated with Diethylnitrosamine] affects the methylation of HS3ST3A1 gene (PMID 23968726)
- HSBP1 protein inhibits the reaction [Diethylnitrosamine results in increased abundance of Reactive Oxygen Species] (PMID 18691550)
- MAPK14 protein promotes the reaction [Diethylnitrosamine results in increased expression of HSBP1 mRNA] (PMID 18691550)
- MAPK14 protein promotes the reaction [Diethylnitrosamine results in increased expression of HSBP1 protein] (PMID 18691550)
- [Piperonyl Butoxide co-treated with Diethylnitrosamine] affects the methylation of HSCB gene (PMID 23968726)
- MET protein inhibits the reaction [Diethylnitrosamine results in increased expression of HSD17B11 mRNA] (PMID 17942915)
- [Diethylnitrosamine co-treated with Phenobarbital] results in increased expression of HSF2BP mRNA (PMID 24535843)
- MET protein inhibits the reaction [Diethylnitrosamine results in increased expression of HSPA1B mRNA] (PMID 17942915)
- MAPK14 protein inhibits the reaction [Diethylnitrosamine results in decreased expression of HSPB1 mRNA] (PMID 18691550)
- MET protein inhibits the reaction [Diethylnitrosamine results in increased expression of HSPD1 mRNA] (PMID 17942915)
- [Diethylnitrosamine co-treated with kojic acid co-treated with Ascorbic Acid] results in increased expression of HSPE1 mRNA (PMID 17917374)
- MET protein inhibits the reaction [Diethylnitrosamine results in increased expression of HTR2A mRNA] (PMID 17942915)
- [Piperonyl Butoxide co-treated with Diethylnitrosamine] affects the methylation of HTR6 gene (PMID 23968726)
- [Diethylnitrosamine co-treated with Phenobarbital] results in increased expression of ICA1 mRNA (PMID 24535843)
- [Piperonyl Butoxide co-treated with Diethylnitrosamine] affects the methylation of ICAM1 gene (PMID 23968726)
- MET protein inhibits the reaction [Diethylnitrosamine results in increased expression of ID3 mRNA] (PMID 17942915)
- RB1 protein inhibits the reaction [Diethylnitrosamine results in increased expression of IDH2 mRNA] (PMID 17854601)
- [Diethylnitrosamine co-treated with Phenobarbital] results in decreased expression of IFITM1 mRNA (PMID 24535843)
- MET protein inhibits the reaction [Diethylnitrosamine results in decreased expression of IFITM5 mRNA] (PMID 17942915)
- capmatinib inhibits the reaction [Diethylnitrosamine results in increased expression of and results in increased secretion of IFNG protein] (PMID 27553677)
- Diethylnitrosamine results in increased expression of and results in increased secretion of IFNG protein (PMID 27553677)
- IFNG protein affects the susceptibility to Diethylnitrosamine (PMID 15765122)
- IFT88 gene mutant form results in increased susceptibility to Diethylnitrosamine (PMID 9362446)
- MET protein inhibits the reaction [Diethylnitrosamine results in increased expression of IGF1 mRNA] (PMID 17942915)
- [Diethylnitrosamine co-treated with Gasoline] results in decreased expression of IGF2R protein (PMID 8824503)
- [Diethylnitrosamine co-treated with Phenobarbital] results in increased expression of IGF2R mRNA (PMID 24535843)
- Ethinyl Estradiol inhibits the reaction [Diethylnitrosamine results in decreased expression of IGF2R protein] (PMID 8824503)
- [Diethylnitrosamine co-treated with Phenobarbital] results in increased expression of IGFBP1 mRNA (PMID 24535843)
- MET protein inhibits the reaction [Diethylnitrosamine results in increased expression of IGFBP1 mRNA] (PMID 17942915)
- [Piperonyl Butoxide co-treated with Diethylnitrosamine] affects the methylation of IGSF9 gene (PMID 23968726)
- [Piperonyl Butoxide co-treated with Diethylnitrosamine] affects the methylation of IHH gene (PMID 23968726)
- Butylated Hydroxyanisole inhibits the reaction [IKBKB protein inhibits the reaction [Diethylnitrosamine results in increased activity of MAPK8 protein]] (PMID 18691550)
- Butylated Hydroxyanisole inhibits the reaction [IKBKB protein inhibits the reaction [Diethylnitrosamine results in increased expression of IL1A protein]] (PMID 18691550)
- Butylated Hydroxyanisole inhibits the reaction [IKBKB protein inhibits the reaction [Diethylnitrosamine results in increased expression of IL6 protein]] (PMID 18691550)
- IKBKB gene affects the susceptibility to Diethylnitrosamine (PMID 15989949)
- IKBKB protein inhibits the reaction [Diethylnitrosamine results in decreased expression of IKBKG mRNA] (PMID 18691550)
- IKBKB protein inhibits the reaction [Diethylnitrosamine results in decreased expression of PLAAT3 mRNA] (PMID 18691550)
- IKBKB protein inhibits the reaction [Diethylnitrosamine results in decreased expression of TRIB1 mRNA] (PMID 18691550)
- IKBKB protein inhibits the reaction [Diethylnitrosamine results in increased abundance of Reactive Oxygen Species] (PMID 18691550)
- IKBKB protein inhibits the reaction [Diethylnitrosamine results in increased activity of MAPK8 protein] (PMID 18691550)
- IKBKB protein inhibits the reaction [Diethylnitrosamine results in increased expression of IL1A protein] (PMID 18691550)
- IKBKB protein inhibits the reaction [Diethylnitrosamine results in increased expression of IL6 protein] (PMID 18691550)
- IKBKB protein inhibits the reaction [Diethylnitrosamine results in increased expression of JUN protein] (PMID 18691550)
- IKBKB protein results in decreased susceptibility to Diethylnitrosamine (PMID 18691550, 19171122)
- MAPK14 protein inhibits the reaction [Diethylnitrosamine results in decreased expression of IKBKG mRNA] (PMID 18691550)
- capmatinib inhibits the reaction [Diethylnitrosamine results in increased secretion of IL10 protein] (PMID 27553677)
- [Piperonyl Butoxide co-treated with Diethylnitrosamine] affects the methylation of IL13 gene (PMID 23968726)
- capmatinib inhibits the reaction [Diethylnitrosamine results in increased secretion of IL17A protein] (PMID 27553677)
- Butylated Hydroxyanisole inhibits the reaction [MAPK14 protein inhibits the reaction [Diethylnitrosamine results in increased expression of IL1A protein]] (PMID 18691550)
- MAPK14 protein inhibits the reaction [Diethylnitrosamine results in increased expression of IL1A protein] (PMID 18691550)
- capmatinib inhibits the reaction [Diethylnitrosamine results in increased secretion of IL1B protein] (PMID 27553677)
- [Diethylnitrosamine co-treated with Cholic Acid] results in increased expression of IL1B mRNA (PMID 27151938)
- MAPK14 protein inhibits the reaction [Diethylnitrosamine results in increased expression of IL1B mRNA] (PMID 18691550)
- capmatinib inhibits the reaction [Diethylnitrosamine results in increased secretion of IL23A protein] (PMID 27553677)
- Butylated Hydroxyanisole inhibits the reaction [MAPK14 protein inhibits the reaction [Diethylnitrosamine results in increased expression of IL6 protein]] (PMID 18691550)
- [Diethylnitrosamine co-treated with Carbon Tetrachloride] results in increased expression of IL6 protein (PMID 38798245)
- Estradiol inhibits the reaction [Diethylnitrosamine results in increased expression of IL6 protein] (PMID 17615358)
- Estrogens inhibits the reaction [Diethylnitrosamine results in increased expression of IL6 protein] (PMID 18093689)
- eumelanin inhibits the reaction [Diethylnitrosamine results in increased expression of IL6 protein] (PMID 36113623)
- IL6 protein results in increased susceptibility to Diethylnitrosamine (PMID 18093689)
- MAPK14 protein inhibits the reaction [Diethylnitrosamine results in increased expression of IL6 mRNA] (PMID 18691550)
- MAPK14 protein inhibits the reaction [Diethylnitrosamine results in increased expression of IL6 protein] (PMID 18691550)
- MYD88 protein affects the reaction [Diethylnitrosamine results in increased expression of IL6 protein] (PMID 17615358)
- MYD88 protein promotes the reaction [Diethylnitrosamine results in increased expression of IL6 protein] (PMID 18093689, 18691550)
- Vitamin D inhibits the reaction [Diethylnitrosamine results in increased expression of IL6 protein] (PMID 36442531)
- RB1 protein inhibits the reaction [Diethylnitrosamine results in increased expression of INCENP mRNA] (PMID 17854601)
- MAPK14 protein inhibits the reaction [Diethylnitrosamine results in decreased expression of IRAK2 mRNA] (PMID 18691550)
- IRF1 protein promotes the reaction [Diethylnitrosamine results in increased abundance of Reactive Oxygen Species] (PMID 18691550)
- MAPK14 protein inhibits the reaction [Diethylnitrosamine results in increased expression of IRF1 mRNA] (PMID 18691550)
- [Piperonyl Butoxide co-treated with Diethylnitrosamine] affects the methylation of ITGAX gene (PMID 23968726)
- MET protein inhibits the reaction [Diethylnitrosamine results in decreased expression of ITPKB mRNA] (PMID 17942915)
- JAK2 gene mutant form results in decreased susceptibility to Diethylnitrosamine (PMID 28100771)
- [Diethylnitrosamine co-treated with Dietary Fats] affects the expression of JUN mRNA (PMID 30826251)
- [Diethylnitrosamine co-treated with Phenobarbital] results in increased expression of JUN protein (PMID 10425313)
- [Fenofibrate co-treated with Diethylnitrosamine] results in increased expression of JUN mRNA (PMID 18978307)
- Limonene inhibits the reaction [Diethylnitrosamine results in increased expression of JUN protein] (PMID 10425313)
- MAPK14 protein inhibits the reaction [Diethylnitrosamine results in increased expression of JUN mRNA] (PMID 18691550)
- [Piperonyl Butoxide co-treated with Diethylnitrosamine] results in increased expression of JUN mRNA (PMID 19690152)
- MET protein inhibits the reaction [Diethylnitrosamine results in increased expression of KCNAB1 mRNA] (PMID 17942915)
- [Piperonyl Butoxide co-treated with Diethylnitrosamine] affects the methylation of KCNG4 gene (PMID 23968726)
- MET protein inhibits the reaction [Diethylnitrosamine results in increased expression of KCNJ14 mRNA] (PMID 17942915)
- [Piperonyl Butoxide co-treated with Diethylnitrosamine] affects the methylation of KCNJ9 gene (PMID 23968726)
- [Diethylnitrosamine co-treated with Phenobarbital] results in increased expression of KCNK1 mRNA (PMID 24535843)
- [Piperonyl Butoxide co-treated with Diethylnitrosamine] affects the methylation of KCNQ1 gene (PMID 23968726)
- [Diethylnitrosamine co-treated with Phenobarbital] results in decreased expression of KCNT2 mRNA (PMID 24535843)
- RB1 protein inhibits the reaction [Diethylnitrosamine results in increased expression of KIF11 mRNA] (PMID 17854601)
- [Diethylnitrosamine co-treated with Phenobarbital] results in increased expression of KIF20A mRNA (PMID 24535843)
- RB1 protein inhibits the reaction [Diethylnitrosamine results in increased expression of KIF20A mRNA] (PMID 17854601)
- RB1 protein inhibits the reaction [Diethylnitrosamine results in increased expression of KIF22 mRNA] (PMID 17854601)
- RB1 protein inhibits the reaction [Diethylnitrosamine results in increased expression of KIF23 mRNA] (PMID 17854601)
- [Piperonyl Butoxide co-treated with Diethylnitrosamine] affects the methylation of KIF26B gene (PMID 23968726)
- RB1 protein inhibits the reaction [Diethylnitrosamine results in increased expression of KIF2C mRNA] (PMID 17854601)
- RB1 protein inhibits the reaction [Diethylnitrosamine results in increased expression of KIF4 mRNA] (PMID 17854601)
- RB1 protein inhibits the reaction [Diethylnitrosamine results in increased expression of KIF5A mRNA] (PMID 17854601)
- MET protein inhibits the reaction [Diethylnitrosamine results in increased expression of KLF10 mRNA] (PMID 17942915)
- MET protein inhibits the reaction [Diethylnitrosamine results in increased expression of KLF12 mRNA] (PMID 17942915)
- [Diethylnitrosamine co-treated with Phenobarbital] results in increased expression of KLF6 mRNA (PMID 24535843)
- [3,4,5,3',4'-pentachlorobiphenyl co-treated with Diethylnitrosamine] results in increased expression of KRT10 protein (PMID 23457121)
- MET protein inhibits the reaction [Diethylnitrosamine results in decreased expression of KRT13 mRNA] (PMID 17942915)
- [Diethylnitrosamine co-treated with Piperonyl Butoxide] results in increased expression of KRT18 protein (PMID 20101389)
- [Fenofibrate co-treated with Diethylnitrosamine] results in increased expression of KRT18 protein (PMID 18978307)
- [Diethylnitrosamine co-treated with Phenobarbital] results in increased expression of KRT4 mRNA (PMID 24535843)
- [Piperonyl Butoxide co-treated with Diethylnitrosamine] affects the methylation of KRT73 gene (PMID 23968726)
- [Diethylnitrosamine co-treated with Piperonyl Butoxide] results in increased expression of KRT8 protein (PMID 20101389)
- [Fenofibrate co-treated with Diethylnitrosamine] results in increased expression of KRT8 protein (PMID 18978307)
- [Phenobarbital co-treated with Diethylnitrosamine co-treated with Pregnenolone Carbonitrile] results in increased expression of KRT8 mRNA (PMID 33398415)
- [Diethylnitrosamine co-treated with Phenobarbital] results in decreased expression of LAMA3 mRNA (PMID 24535843)
- MET protein inhibits the reaction [Diethylnitrosamine results in decreased expression of LANCL1 mRNA] (PMID 17942915)
- [Diethylnitrosamine co-treated with Phenobarbital] results in increased expression of LCN2 mRNA (PMID 24535843)
- [2,4,5,2',4',5'-hexachlorobiphenyl co-treated with Diethylnitrosamine] results in increased expression of LDHD protein (PMID 23457121)
- [Diethylnitrosamine co-treated with Phenobarbital] results in increased expression of LECT2 mRNA (PMID 24535843)
- [Diethylnitrosamine co-treated with Phenobarbital] results in decreased expression of LEPR mRNA (PMID 24535843)
- [Diethylnitrosamine co-treated with Phenobarbital] results in increased expression of LGALS3 mRNA (PMID 24535843)
- [Diethylnitrosamine co-treated with Phenobarbital] results in increased expression of LGR5 mRNA (PMID 24535843)
- [Diethylnitrosamine co-treated with Phenobarbital] results in decreased expression of LHX2 mRNA (PMID 24535843)
- RB1 protein inhibits the reaction [Diethylnitrosamine results in increased expression of LIG1 mRNA] (PMID 17854601)
- RB1 protein inhibits the reaction [Diethylnitrosamine results in increased expression of LMO7 mRNA] (PMID 17854601)
- [Diethylnitrosamine co-treated with Phenobarbital] results in decreased expression of LMOD3 mRNA (PMID 24535843)
- [Diethylnitrosamine co-treated with Phenobarbital] results in increased expression of LPL mRNA (PMID 24535843)
- Lycopene inhibits the reaction [Diethylnitrosamine results in increased expression of LPO protein] (PMID 24144777)
- [Diethylnitrosamine co-treated with Phenobarbital] results in decreased expression of LRAT mRNA (PMID 24535843)
- LRAT protein results in increased susceptibility to Diethylnitrosamine (PMID 21278145)
- MET protein inhibits the reaction [Diethylnitrosamine results in increased expression of LRP1 mRNA] (PMID 17942915)
- [Diethylnitrosamine co-treated with Phenobarbital] results in increased expression of LRRC39 mRNA (PMID 24535843)
- [Piperonyl Butoxide co-treated with Diethylnitrosamine] affects the methylation of LRRC42 gene (PMID 23968726)
- [Piperonyl Butoxide co-treated with Diethylnitrosamine] affects the methylation of LRRC52 gene (PMID 23968726)
- [Diethylnitrosamine co-treated with Phenobarbital] results in decreased expression of LRTM1 mRNA (PMID 24535843)
- [Piperonyl Butoxide co-treated with Diethylnitrosamine] affects the methylation of LSP1 gene (PMID 23968726)
- [Piperonyl Butoxide co-treated with Diethylnitrosamine] affects the methylation of LTBP4 gene (PMID 23968726)
- RB1 protein inhibits the reaction [Diethylnitrosamine results in increased expression of LTBP4 mRNA] (PMID 17854601)
- [Diethylnitrosamine co-treated with Phenobarbital] results in increased expression of LY6D mRNA (PMID 24535843)
- [Diethylnitrosamine co-treated with Phenobarbital] results in increased expression of MAB21L3 mRNA (PMID 24535843)
- [Piperonyl Butoxide co-treated with Diethylnitrosamine] affects the methylation of MACROD1 gene (PMID 23968726)
- [Diethylnitrosamine co-treated with Phenobarbital] results in increased expression of MAD2L1 mRNA (PMID 24535843)
- RB1 protein inhibits the reaction [Diethylnitrosamine results in increased expression of MAD2L1 mRNA] (PMID 17854601)
- [Piperonyl Butoxide co-treated with Diethylnitrosamine] affects the methylation of MAGED2 gene (PMID 23968726)
- MET protein inhibits the reaction [Diethylnitrosamine results in increased expression of MALAT1 mRNA] (PMID 17942915)
- [Diethylnitrosamine co-treated with Phenobarbital] results in decreased expression of MAMDC2 mRNA (PMID 24535843)
- [Diethylnitrosamine co-treated with Phenobarbital] results in increased expression of MAOA mRNA (PMID 24535843)
- [Piperonyl Butoxide co-treated with Diethylnitrosamine] affects the methylation of MAP1S gene (PMID 23968726)
- Diethylnitrosamine results in increased phosphorylation of and results in increased activity of MAP2K4 protein (PMID 18691550)
- MAPK14 protein inhibits the reaction [Diethylnitrosamine results in increased phosphorylation of and results in increased activity of MAP2K4 protein] (PMID 18691550)
- Diethylnitrosamine results in increased phosphorylation of and results in increased activity of MAP2K7 protein (PMID 18691550)
- MAPK14 protein inhibits the reaction [Diethylnitrosamine results in increased phosphorylation of and results in increased activity of MAP2K7 protein] (PMID 18691550)
- [Carbon Tetrachloride co-treated with Diethylnitrosamine] results in increased expression of MAP3K6 mRNA (PMID 26778414)
- RB1 protein inhibits the reaction [Diethylnitrosamine results in increased expression of MAP4 mRNA] (PMID 17854601)
- [Diethylnitrosamine co-treated with Cholic Acid] results in increased activity of and results in increased phosphorylation of MAPK1 protein (PMID 27151938)
- Diethylnitrosamine results in increased phosphorylation of and results in increased activity of MAPK1 protein (PMID 17942915, 18691550)
- MET protein inhibits the reaction [Diethylnitrosamine results in increased phosphorylation of and results in increased activity of MAPK1 protein] (PMID 17942915)
- Butylated Hydroxyanisole inhibits the reaction [MAPK14 protein inhibits the reaction [Diethylnitrosamine results in increased activity of MAPK8 protein]] (PMID 18691550)
- MAPK14 protein inhibits the reaction [Diethylnitrosamine results in decreased expression of PLAAT3 mRNA] (PMID 18691550)
- MAPK14 protein inhibits the reaction [Diethylnitrosamine results in decreased expression of TRIB1 mRNA] (PMID 18691550)
- MAPK14 protein inhibits the reaction [Diethylnitrosamine results in increased abundance of Reactive Oxygen Species] (PMID 18691550)
- MAPK14 protein inhibits the reaction [Diethylnitrosamine results in increased activity of MAPK8 protein] (PMID 18691550)
- MAPK14 protein results in decreased susceptibility to Diethylnitrosamine (PMID 18691550)
- [Diethylnitrosamine co-treated with Cholic Acid] results in increased activity of and results in increased phosphorylation of MAPK3 protein (PMID 27151938)
- Diethylnitrosamine results in increased phosphorylation of and results in increased activity of MAPK3 protein (PMID 17942915, 18691550)
- MET protein inhibits the reaction [Diethylnitrosamine results in increased phosphorylation of and results in increased activity of MAPK3 protein] (PMID 17942915)
- Butylated Hydroxyanisole inhibits the reaction [Diethylnitrosamine results in increased activity of MAPK8 protein] (PMID 15989949)
- MAPK8 promotes the reaction [NR1H4 gene mutant form results in increased susceptibility to Diethylnitrosamine] (PMID 25496033)
- MAPK8 protein results in increased susceptibility to Diethylnitrosamine (PMID 16807293)
